PAN (cpd00644) in ModelSEED biochemistry

formula C9H16NO5, charge -1, mass 218.0; SMILES CC(C)(CO)[C@@H](O)C(=O)NCCC(=O)[O-]; InChIKey GHOKWGTUZJEAQD-ZETCQYMHSA-M

Synonyms: (R)-pantothenate; (R)-pantothenic acid; (R)-N-(2,4-dihydroxy-3,3-dimethyl-1-oxobutyl)-beta-alanine, ion(1-); (R)-N-(2,4-dihydroxy-3,3-dimethyl-oxobutyl)-beta-alanine; (R)-Pantothenate; 3-[(2R)-2,4-dihydroxy-3,3-dimethylbutanamido]propanoate; 3-[[(2R)-2,4-dihydroxy-3,3-dimethylbutanoyl]amino]propanoate; D-pantothenate

KEGG C00864; MetaCyc PANTOTHENATE; ChEBI 29032; BiGG pnto__R

Formed in:
- ATP + beta-Alanine + Pantoate <=> PPi + AMP + H+ + PAN (rxn01791, EC 6.3.2.1)
- H2O + Pantetheine <=> PAN + Cysteamine (rxn02130, EC 3.5.1.92)
- ADP + Phosphopantetheine => ATP + PAN (rxn02162, EC 2.7.1.33)
- H+ [outside] + PAN [outside] <=> H+ [inside] + PAN [inside] (rxn05308)
- PAN [outside] + Na+ [outside] <=> PAN [inside] + Na+ [inside] (rxn09165)
- PAN [inside] <=> PAN [outside] (rxn09166)
- beta-Alanine + (R)-Pantolactone <=> H+ + PAN (rxn24153, EC 6.3.2.-)
- H2O + OA-6129 C <=> PAN + Deacetyl MM 17880 (rxn40482)
- ATP + beta-Alanine + Pantoate <=> ADP + Phosphate + H+ + PAN (rxn41113, EC 6.3.2.44)
- ADP + H+ => ATP + PAN (rxn42076, EC 2.7.1.33)
- H2O + 4-phosphopantothenate => Phosphate + PAN (rxn56508)
Consumed in:
- H2O + PAN <=> beta-Alanine + Pantoate (rxn01792, EC 3.5.1.22)
- PAN + A <=> Pantol + AH2 (rxn06534)
- PAN + 2 AH2 <=> H2O + Pantol + 2 A (rxn11582)
- ATP + PAN <=> ADP + H+ + 4-phosphopantothenate (rxn12510, EC 2.7.1.33)